Left side:
- a 2-acyl-6-(alpha-D-mannosyl-(1->4)-alpha-D-glucosaminyl)-1-(1-radyl,2-acyl-sn-glycero-3-phospho)-1D-myo-inositol [2-acyl-6-(α-D-mannosyl-(1→4)-α-D-glucosaminyl)-1-(1-radyl,2-acyl-sn-glycero-3-phospho)-1D-myo-inositol zwitterion]: CHEBI:143818; formula C23H37NO22PR3, charge 0; SMILES *OC[C@H](COP(=O)([O-])O[C@@H]1[C@H](OC(*)=O)[C@H](O)[C@@H](O)[C@H](O)[C@H]1O[C@H]1O[C@H](CO)[C@@H](O[C@H]2O[C@H](CO)[C@@H](O)[C@H](O)[C@@H]2O)[C@H](O)[C@H]1[NH3+])OC(*)=O
- a 1,2-diacyl-sn-glycero-3-phosphoethanolamine [1,2-diacyl-sn-glycero-3-phosphoethanolamine zwitterion]: CHEBI:64612; formula C7H12NO8PR2, charge 0; SMILES [1*]C(=O)OC[C@H](COP(=O)([O-])OCC[NH3+])OC([2*])=O
Right side:
- a 2-acyl-6-[2-phosphoethanolamine-alpha-D-mannosyl-(1->4)-alpha-D-glucosaminyl]-1-(1-radyl,2-acyl-sn-glycero-3-phospho)-1D-myo-inositol [2-acyl-6-[2-phosphoethanolamine-α-D-mannosyl-(1→4)-α-D-glucosaminyl]-1-(1-radyl,2-acyl-sn-glycero-3-phospho)-1D-myo-inositol zwitterion]: CHEBI:144054; formula C25H43N2O25P2R3, charge 0; SMILES *OC[C@H](COP(=O)([O-])O[C@@H]1[C@H](OC(*)=O)[C@H](O)[C@@H](O)[C@H](O)[C@H]1O[C@H]1O[C@H](CO)[C@@H](O[C@H]2O[C@H](CO)[C@@H](O)[C@H](O)[C@@H]2OP(=O)([O-])OCC[NH3+])[C@H](O)[C@H]1[NH3+])OC(*)=O
- a 1,2-diacyl-sn-glycerol [1,2-diacyl-sn-glycerol]: CHEBI:17815; formula C5H6O5R2, charge 0; SMILES [1*]C(=O)OC[C@H](CO)OC([2*])=O
Reaction SMILES (left to right): *OC[C@]([H])(COP(=O)([O-])O[C@@H]1[C@H](OC(*)=O)[C@H](O)[C@@H](O)[C@H](O)[C@H]1O[C@H]1O[C@H](CO)[C@@H](O[C@H]2O[C@H](CO)[C@@H](O)[C@H](O)[C@@H]2O)[C@H](O)[C@H]1[NH3+])OC(*)=O.[1*]C(=O)OC[C@H](COP(=O)([O-])OCC[NH3+])OC([2*])=O>>*OC[C@]([H])(COP(=O)([O-])O[C@@H]1[C@H](OC(*)=O)[C@H](O)[C@@H](O)[C@H](O)[C@H]1O[C@H]1O[C@H](CO)[C@@H](O[C@H]2O[C@H](CO)[C@@H](O)[C@H](O)[C@@H]2OP(=O)([O-])OCC[NH3+])[C@H](O)[C@H]1[NH3+])OC(*)=O.[1*]C(=O)OC[C@H](CO)OC([2*])=O
Status: preliminary, chemically balanced.

Enzymes curated in Swiss-Prot (2 proteins, 2 organisms):
- Homo sapiens (Human): PIGN, GPI ethanolamine phosphate transferase 1 (O95427; physiological direction left-to-right; by similarity)
- Mus musculus (Mouse): Pign, GPI ethanolamine phosphate transferase 1 (Q9R1S3; physiological direction left-to-right; curator inference; PMID:10574991)

Literature: PMID:11159918, PMID:23694781, PMID:10574991

These participants make up RHEA:60896: a 2-acyl-6-(alpha-D-mannosyl-(1->4)-alpha-D-glucosaminyl)-1-(1-radyl,2-acyl-sn-glycero-3-phospho)-1D-myo-inositol + a 1,2-diacyl-sn-glycero-3-phosphoethanolamine = a 2-acyl-6-[2-phosphoethanolamine-alpha-D-mannosyl-(1->4)-alpha-D-glucosaminyl]-1-(1-radyl,2-acyl-sn-glycero-3-phospho)-1D-myo-inositol + a 1,2-diacyl-sn-glycerol
Comment: Indirect evidence by complementation studies
